Organism: Edwardsiella ictaluri (strain 93-146)

Member: 7-cyano-7-deazaguanine synthase, gene queC (NT01EI_1085), UniProt C5BCK3, EC 6.3.4.20
  7-carboxy-7-carbaguanine + NH4(+) + 2 ATP => 7-cyano-7-carbaguanine + 2 AMP + 2 diphosphate + 2 H(+) [RHEA:27982]
  7-carboxy-7-carbaguanine + ATP + H(+) => 7-carboxyadenylyl-7-carbaguanine + diphosphate [RHEA:85175]
  7-carboxyadenylyl-7-carbaguanine + NH4(+) => 7-amido-7-carbaguanine + AMP + 2 H(+) [RHEA:85179]
  7-amido-7-carbaguanine + ATP => 7-iminomethyladenylyl-7-carbaguanine + diphosphate [RHEA:85183]
  7-iminomethyladenylyl-7-carbaguanine => 7-cyano-7-carbaguanine + AMP + H(+) [RHEA:85187]
  Cofactors: Zn(2+)
  Function: Catalyzes the ATP-dependent conversion of 7-carboxy-7-deazaguanine (CDG) to 7-cyano-7-deazaguanine (preQ(0)).
  Evidence for the pathway: by sequence model

Pathway: 7-cyano-7-deazaguanine biosynthesis (purine metabolism) in Edwardsiella ictaluri (strain 93-146).
